yehR
Escherichia coli K-12 MG1655, RegulonDB 14.5

Location: 2211225-2211686, forward strand
Promoter sequences: the transcription start is the capital letter

Genes in order:
1. yehR (b2123): DUF1307 domain-containing lipoprotein YehR

Transcription units:
- yehR, from promoter yehRp (sigma32). Weak evidence.
